Automatic matches of the figure's words to Homo sapiens gene names (unchecked): CGA, CAT, COMA, SI, PURA

Caption: Secondary metabolic pathways and differential changes in corresponding phenolic compounds and their conjugates in non-stressed (T1: dark blue), salt-stressed (T2: light blue), and biostimulant treated salt-stressed (T3: red and T5: green) samples. The metabolite hits in the phenylpropanoid pathway (A) and the flavonoid biosynthesis pathway (B) are highlighted and matched to their corresponding graphical heatmaps representing relative amounts of each metabolite in different treatments. The asterisk (*) on metabolite titles indicate statistically significant differences (t-test: p-value < 0.05) in metabolite levels. (C) and (D), illustrate treatment-based ion abundance in molecular network clusters of cinnamic acids, flavonoids, and their derivatives, respectively.
Paper: A Global Metabolic Map Defines the Effects of a Si-Based Biostimulant on Tomato Plants under Normal and Saline Conditions. Kekeletso H. Chele, et al. Metabolites. 2021 Dec;11(12):820. PMC8709197, F7
Pathway figure: Global Metabolic Map Defines the Effects of a Si-Based Biostimulant on Tomato Plants under Normal and Saline Conditions
